VHLL (von Hippel-Lindau tumor suppressor-like)
Signalling relations curated in SPIKE. Organism: Homo sapiens.

- Interacts with: CTNNBIP1 (IP) [PMID 17353931]; MAP3K3 [PMID 14743216]